MIR548AI (Homo sapiens): relations recorded in Comparative Toxicogenomics Database

MIR548AI is affected by bisphenol A [PMID 31601247].